Pathway: lipoprotein biosynthesis (diacylglyceryl transfer)
Organism: Pseudoalteromonas atlantica (strain T6c / ATCC BAA-1087)

Class: Protein modification

Member: Phosphatidylglycerol--prolipoprotein diacylglyceryl transferase, gene lgt (Patl_3843), UniProt Q15P45, EC 2.5.1.145
  L-cysteinyl-[prolipoprotein] + a 1,2-diacyl-sn-glycero-3-phospho-(1'-sn-glycerol) = an S-1,2-diacyl-sn-glyceryl-L-cysteinyl-[prolipoprotein] + sn-glycerol 1-phosphate + H(+) [RHEA:56712]
  Location: Cell inner membrane; Multi-pass membrane protein
  Evidence for the pathway: by sequence model
